MNXR155409: Cyanate transport

Reaction: H(+) [side 1] + ADP [side 1] + cyanate [side 1] + phosphate [side 1] = ATP [side 1] + cyanate [side 2] + H2O [side 1]
Mass and charge balanced. Transport between compartments.
EC numbers: 7.3.2

The same reaction in each source database:
- BiGG CYNTtabcpp (Cyanate transport): ADP C10H12N5O10P2 [cytosol] + Cyanate [cytosol] + H+ [cytosol] + Phosphate [cytosol] = ATP C10H12N5O13P3 [cytosol] + H2O H2O [cytosol] + Cyanate [periplasm]
- MetaCyc RXN1YI0-9: cyanate [outside] + ATP [inside] + H2O [inside] = cyanate [inside] + ADP [inside] + phosphate [inside] + H+ [inside]
